Steroid hormone biosynthesis in Macaca mulatta (Rhesus macaque)

Class: Steroid hormone biosynthesis

Member: Steroid 17-alpha-hydroxylase/17,20 lyase, gene CYP17A1, UniProt Q8HYM9, EC 1.14.14.19, 1.14.14.32
  a C21-steroid + reduced [NADPH--hemoprotein reductase] + O2 => a 17alpha-hydroxy-C21-steroid + oxidized [NADPH--hemoprotein reductase] + H2O + H(+) [RHEA:65760]
  progesterone + reduced [NADPH--hemoprotein reductase] + O2 => 17alpha-hydroxyprogesterone + oxidized [NADPH--hemoprotein reductase] + H2O + H(+) [RHEA:46308]
  pregnenolone + reduced [NADPH--hemoprotein reductase] + O2 => 17alpha-hydroxypregnenolone + oxidized [NADPH--hemoprotein reductase] + H2O + H(+) [RHEA:50236]
  17alpha-hydroxyprogesterone + reduced [NADPH--hemoprotein reductase] + O2 => androst-4-ene-3,17-dione + acetate + oxidized [NADPH--hemoprotein reductase] + H2O + 2 H(+) [RHEA:14753]
  17alpha-hydroxyprogesterone + reduced [NADPH--hemoprotein reductase] + O2 => 16alpha,17alpha-dihydroxyprogesterone + oxidized [NADPH--hemoprotein reductase] + H2O + H(+) [RHEA:53216]
  16alpha,17alpha-dihydroxyprogesterone + reduced [NADPH--hemoprotein reductase] + O2 => 6beta,16alpha,17alpha-trihydroxyprogesterone + oxidized [NADPH--hemoprotein reductase] + H2O + H(+) [RHEA:53220]
  17alpha-hydroxypregnenolone + reduced [NADPH--hemoprotein reductase] + O2 => 3beta-hydroxyandrost-5-en-17-one + acetate + oxidized [NADPH--hemoprotein reductase] + H2O + 2 H(+) [RHEA:50244]
  16alpha,17alpha-dihydroxypregnenolone + reduced [NADPH--hemoprotein reductase] + O2 => 3beta,16alpha-dihydroxy-androst-5-en-17-one + acetate + oxidized [NADPH--hemoprotein reductase] + H2O + 2 H(+) [RHEA:53224]
  3beta-hydroxyandrost-5-en-17-one + reduced [NADPH--hemoprotein reductase] + O2 => 3beta,16alpha-dihydroxy-androst-5-en-17-one + oxidized [NADPH--hemoprotein reductase] + H2O + H(+) [RHEA:47220]
  androst-4-ene-3,17-dione + reduced [NADPH--hemoprotein reductase] + O2 => 16alpha-hydroxyandrost-4-ene-3,17-dione + oxidized [NADPH--hemoprotein reductase] + H2O + H(+) [RHEA:53228]
  Cofactors: heme
  Regulation: Regulated predominantly by intracellular cAMP levels. The 17,20-lyase activity is stimulated by cytochrome b5, which acts as an allosteric effector increasing the Vmax of the lyase activity.
  Location: Endoplasmic reticulum membrane. Microsome membrane
  Evidence for the pathway: by similarity
Member: Cytochrome P450 1A1, gene CYP1A1, UniProt Q6GUR1, EC 1.14.14.1, 4.2.1.152
  an alcohol + oxidized [NADPH--hemoprotein reductase] + H2O + H(+) => an organic molecule + reduced [NADPH--hemoprotein reductase] + O2 [RHEA:17149]
  estrone + reduced [NADPH--hemoprotein reductase] + O2 => 2-hydroxyestrone + oxidized [NADPH--hemoprotein reductase] + H2O + H(+) [RHEA:47208]
  estrone + reduced [NADPH--hemoprotein reductase] + O2 => 4-hydroxyestrone + oxidized [NADPH--hemoprotein reductase] + H2O + H(+) [RHEA:47292]
  estrone + reduced [NADPH--hemoprotein reductase] + O2 => 6alpha-hydroxyestrone + oxidized [NADPH--hemoprotein reductase] + H2O + H(+) [RHEA:47308]
  estrone + reduced [NADPH--hemoprotein reductase] + O2 => 15alpha-hydroxyestrone + oxidized [NADPH--hemoprotein reductase] + H2O + H(+) [RHEA:47312]
  estrone + reduced [NADPH--hemoprotein reductase] + O2 => 16alpha-hydroxyestrone + oxidized [NADPH--hemoprotein reductase] + H2O + H(+) [RHEA:47204]
  17beta-estradiol + reduced [NADPH--hemoprotein reductase] + O2 => 2-hydroxy-17beta-estradiol + oxidized [NADPH--hemoprotein reductase] + H2O + H(+) [RHEA:47212]
  17beta-estradiol + reduced [NADPH--hemoprotein reductase] + O2 => 4-hydroxy-17beta-estradiol + oxidized [NADPH--hemoprotein reductase] + H2O + H(+) [RHEA:47280]
  17beta-estradiol + reduced [NADPH--hemoprotein reductase] + O2 => 6alpha-hydroxy-17beta-estradiol + oxidized [NADPH--hemoprotein reductase] + H2O + H(+) [RHEA:47284]
  17beta-estradiol + reduced [NADPH--hemoprotein reductase] + O2 => 7alpha-hydroxy-17beta-estradiol + oxidized [NADPH--hemoprotein reductase] + H2O + H(+) [RHEA:47288]
  17beta-estradiol + reduced [NADPH--hemoprotein reductase] + O2 => 15alpha-hydroxy-17beta-estradiol + oxidized [NADPH--hemoprotein reductase] + H2O + H(+) [RHEA:47276]
  (5Z,8Z,11Z)-eicosatrienoate + reduced [NADPH--hemoprotein reductase] + O2 => 19-hydroxy-(5Z,8Z,11Z)-eicosatrienoate + oxidized [NADPH--hemoprotein reductase] + H2O + H(+) [RHEA:50076]
  (5Z,8Z,11Z,14Z)-eicosatetraenoate + reduced [NADPH--hemoprotein reductase] + O2 => 16-hydroxy-(5Z,8Z,11Z,14Z)-eicosatetraenoate + oxidized [NADPH--hemoprotein reductase] + H2O + H(+) [RHEA:49972]
  (5Z,8Z,11Z,14Z)-eicosatetraenoate + reduced [NADPH--hemoprotein reductase] + O2 => 17-hydroxy-(5Z,8Z,11Z,14Z)-eicosatetraenoate + oxidized [NADPH--hemoprotein reductase] + H2O + H(+) [RHEA:49968]
  (5Z,8Z,11Z,14Z)-eicosatetraenoate + reduced [NADPH--hemoprotein reductase] + O2 => 18-hydroxy-(5Z,8Z,11Z,14Z)-eicosatetraenoate + oxidized [NADPH--hemoprotein reductase] + H2O + H(+) [RHEA:39811]
  (5Z,8Z,11Z,14Z)-eicosatetraenoate + reduced [NADPH--hemoprotein reductase] + O2 => 19-hydroxy-(5Z,8Z,11Z,14Z)-eicosatetraenoate + oxidized [NADPH--hemoprotein reductase] + H2O + H(+) [RHEA:39759]
  (5Z,8Z,11Z,14Z,17Z)-eicosapentaenoate + reduced [NADPH--hemoprotein reductase] + O2 => 19-hydroxy-(5Z,8Z,11Z,14Z,17Z)-eicosapentaenoate + oxidized [NADPH--hemoprotein reductase] + H2O + H(+) [RHEA:39787]
  (5Z,8Z,11Z,14Z)-eicosatetraenoate + reduced [NADPH--hemoprotein reductase] + O2 => (8R,9S)-epoxy-(5Z,11Z,14Z)-eicosatrienoate + oxidized [NADPH--hemoprotein reductase] + H2O + H(+) [RHEA:49884]
  (5Z,8Z,11Z,14Z)-eicosatetraenoate + reduced [NADPH--hemoprotein reductase] + O2 => (11R,12S)-epoxy-(5Z,8Z,14Z)-eicosatrienoate + oxidized [NADPH--hemoprotein reductase] + H2O + H(+) [RHEA:49880]
  (5Z,8Z,11Z,14Z)-eicosatetraenoate + reduced [NADPH--hemoprotein reductase] + O2 => (14S,15R)-epoxy-(5Z,8Z,11Z)-eicosatrienoate + oxidized [NADPH--hemoprotein reductase] + H2O + H(+) [RHEA:49856]
  (5Z,8Z,11Z,14Z)-eicosatetraenoate + reduced [NADPH--hemoprotein reductase] + O2 => (14R,15S)-epoxy-(5Z,8Z,11Z)-eicosatrienoate + oxidized [NADPH--hemoprotein reductase] + H2O + H(+) [RHEA:49860]
  (5Z,8Z,11Z,14Z,17Z)-eicosapentaenoate + reduced [NADPH--hemoprotein reductase] + O2 => (17R,18S)-epoxy-(5Z,8Z,11Z,14Z)-eicosatetraenoate + oxidized [NADPH--hemoprotein reductase] + H2O + H(+) [RHEA:39779]
  (4Z,7Z,10Z,13Z,16Z,19Z)-docosahexaenoate + reduced [NADPH--hemoprotein reductase] + O2 => (19S,20R)-epoxy-(4Z,7Z,10Z,13Z,16Z)-docosapentaenoate + oxidized [NADPH--hemoprotein reductase] + H2O + H(+) [RHEA:52124]
  (4Z,7Z,10Z,13Z,16Z,19Z)-docosahexaenoate + reduced [NADPH--hemoprotein reductase] + O2 => (19R,20S)-epoxy-(4Z,7Z,10Z,13Z,16Z)-docosapentaenoate + oxidized [NADPH--hemoprotein reductase] + H2O + H(+) [RHEA:52120]
  all-trans-retinol + reduced [NADPH--hemoprotein reductase] + O2 => all-trans-retinal + oxidized [NADPH--hemoprotein reductase] + 2 H2O + H(+) [RHEA:42092]
  all-trans-retinal + reduced [NADPH--hemoprotein reductase] + O2 => all-trans-retinoate + oxidized [NADPH--hemoprotein reductase] + H2O + 2 H(+) [RHEA:42088]
  (13S)-hydroperoxy-(9Z,11E)-octadecadienoate => 13-oxo-(9Z,11E)-octadecadienoate + H2O [RHEA:48716]
  (12S)-hydroperoxy-(5Z,8Z,10E,14Z)-eicosatetraenoate => 12-oxo-(5Z,8Z,10E,14Z)-eicosatetraenoate + H2O [RHEA:37947]
  (15S)-hydroperoxy-(5Z,8Z,11Z,13E)-eicosatetraenoate => 15-oxo-(5Z,8Z,11Z,13E)-eicosatetraenoate + H2O [RHEA:48636]
  (5S)-hydroperoxy-(6E,8Z,11Z,14Z)-eicosatetraenoate => 5-oxo-(6E,8Z,11Z,14Z)-eicosatetraenoate + H2O [RHEA:48632]
  Cofactors: heme
  Location: Endoplasmic reticulum membrane; Peripheral membrane protein. Mitochondrion inner membrane; Peripheral membrane protein. Microsome membrane; Peripheral membrane protein. Cytoplasm
  Function: A cytochrome P450 monooxygenase involved in the metabolism of various endogenous substrates, including fatty acids, steroid hormones and vitamins. Mechanistically, uses molecular oxygen inserting one oxygen atom into a substrate, and reducing the second into a water molecule, with two electrons provided by NADPH via cytochrome P450 reductase (CPR; NADPH-ferrihemoprotein reductase). Catalyzes the hydroxylation of carbon-hydrogen bonds. Exhibits high catalytic activity for the formation of hydroxyestrogens from estrone (E1) and 17beta-estradiol (E2), namely 2-hydroxy E1 and E2, as well as D-ring hydroxylated E1 and E2 at the C15alpha and C16alpha positions. Displays different regioselectivities for polyunsaturated fatty acids (PUFA) hydroxylation. Catalyzes the epoxidation of double bonds of certain PUFA. Converts arachidonic acid toward epoxyeicosatrienoic acid (EET) regioisomers, 8,9-, 11,12-, and 14,15-EET, that function as lipid mediators in the vascular system. Displays an absolute stereoselectivity in the epoxidation of eicosapentaenoic acid (EPA) producing the 17(R),18(S) enantiomer. May play an important role in all-trans retinoic acid biosynthesis in extrahepatic tissues. Catalyzes two successive oxidative transformation of all-trans retinol to all-trans retinal and then to the active form all-trans retinoic acid. May also participate in eicosanoids metabolism by converting hydroperoxide species into oxo metabolites (lipoxygenase-like reaction, NADPH-independent).
  Evidence for the pathway: by similarity
Member: 3 beta-hydroxysteroid dehydrogenase/Delta 5-->4-isomerase type 1, gene HSD3B1, UniProt P27365, EC 1.1.1.145, 1.1.1.270, 1.1.1.210, 5.3.3.1
  a 3beta-hydroxy-Delta(5)-steroid + NAD(+) = a 3-oxo-Delta(5)-steroid + NADH + H(+) [RHEA:24076]
  pregnenolone + NAD(+) = pregn-5-ene-3,20-dione + NADH + H(+) [RHEA:43924]
  3beta-hydroxyandrost-5-en-17-one + NAD(+) = androst-5-ene-3,17-dione + NADH + H(+) [RHEA:43932]
  androst-5-en-3beta,17beta-diol + NAD(+) = 17beta-hydroxy-androst-5-en-3-one + NADH + H(+) [RHEA:56932]
  a 3beta-hydroxysteroid + NADP(+) = a 3-oxosteroid + NADPH + H(+) [RHEA:34787]
  5alpha-androstane-3beta,17beta-diol + NADP(+) = 17beta-hydroxy-5alpha-androstan-3-one + NADPH + H(+) [RHEA:16297]
  3beta-hydroxy-5alpha-androstan-17-one + NADP(+) = 5alpha-androstan-3,17-dione + NADPH + H(+) [RHEA:56916]
  a 3-oxo-Delta(5)-steroid = a 3-oxo-Delta(4)-steroid [RHEA:14709]
  pregn-5-ene-3,20-dione = progesterone [RHEA:43928]
  androst-5-ene-3,17-dione = androst-4-ene-3,17-dione [RHEA:43936]
  17beta-hydroxy-androst-5-en-3-one = testosterone [RHEA:56936]
  5alpha-androstane-3beta,17beta-diol + NAD(+) = 17beta-hydroxy-5alpha-androstan-3-one + NADH + H(+) [RHEA:42184]
  Location: Endoplasmic reticulum membrane; Single-pass membrane protein. Mitochondrion membrane; Single-pass membrane protein
  Function: A bifunctional enzyme responsible for the oxidation and isomerization of 3beta-hydroxy-Delta(5)-steroid precursors to 3-oxo-Delta(4)-steroids, an essential step in steroid hormone biosynthesis. Specifically catalyzes the conversion of pregnenolone to progesterone, 17alpha-hydroxypregnenolone to 17alpha-hydroxyprogesterone, dehydroepiandrosterone (DHEA) to 4-androstenedione and androstenediol to testosterone. Additionally, catalyzes the interconversion between 3beta-hydroxy and 3-oxo-5alpha-androstane steroids controlling the bioavalability of the active forms. Specifically converts dihydrotestosterone to its inactive form 5alpha-androstanediol, that does not bind androgen receptor/AR. Also converts androstanedione, a precursor of testosterone and estrone, to epiandrosterone. Expected to use NAD(+) as preferred electron donor for the 3beta-hydroxy-steroid dehydrogenase activity and NADPH for the 3-ketosteroid reductase activity.
  Evidence for the pathway: by similarity
